Mechanisms of tumorigenesis attributable to FA mutations
Fanconi Anemia Pathway: Mechanisms of Breast Cancer Predisposition Development and Potential Therapeutic Targets. Can-Bin Fang, et al. Front Cell Dev Biol. 2020;8:160. PMC7142266, FIGURE 2

The mechanisms of tumorigenesis attributable to FA mutations. FA genes maintain genomic integrity through the different phases of the cell cycle, by participating in the DDR process, replication fork protection, normal centrosome function, and spindle assembly checkpoints. Mutations on different FA genes are involved in different mechanisms during the cell cycle, causing genomic instability, and causing a predisposition to cancer.

Automatic matches of the figure's words to Homo sapiens gene names (unchecked): FANCD2, BRCA1, FANCE, ATR, CHEK1, FANCA, FANCL, FANCI, FANCC, FANCF
